MNXR195391: RXN-11034.c

Reaction: NADH + ACTN + H(+) = NAD(+) + (R,S)-butane-2,3-diol
Mass and charge balanced.
EC numbers: 1.1.1.4 ((R,R)-butanediol dehydrogenase)

The same reaction in each source database:
- ModelSEED rxn21328 (RXN-11034.c; (R,S)-butanediol dehydrogenase [(S)-acetoin-forming]; meso-2,3-butanediol:NAD+ oxidoreductase [(S)-acetoin forming]): NAD + (R,S)-2,3-butanediol = NADH + H+ + ACTN
